Organism: Mus musculus
Source: CORUM 5.0

Subunits:
1. Kcnc4
2. Kcne3

Complex: Kcnc4-Kcne3 complex